Relations of Homo sapiens PEA15 in PhosphoSitePlus, through Pathway Commons

PEA15 has its phosphorylation controlled by AKT1 [PMID 12808093, 17081983, 17227770, 17287340, 17700518, 18187866 and 64 more].